4 reactions in ModelSEED biochemistry, ordered through shared intermediates.

1. H+ + Methanamine + MtmC-Proteins <=> NH3 + Methylated-MtmC-Proteins
  methylamine-corrinoid protein Co-methyltransferase, rxn24608; EC 2.1.1.248
2. CoM + Methylated-MtmC-Proteins <=> H+ + Methyl CoM + MtmC-Proteins
  [methyl-Co(III) methylamine-specific corrinoid protein]:coenzyme M methyltransferase, rxn24609; EC 2.1.1.247
3. H+ + Methanamine + MtmC-Proteins <=> NH3
  unnamed reaction, rxn44637; EC 2.1.1.248
4. CoM + Methylated-MtmC-Proteins <=> H+ + MtmC-Proteins
  unnamed reaction, rxn46853

Name of this MetaCyc pathway: methanogenesis from methylamine
Classes: Anaerobic Respiration; ; Generation of Precursor Metabolite and Energy
Contained in: superpathway of methanogenesis; Methanogenesis